Collagen type XXV trimer, variant 1
Organism: Homo sapiens
Complex Portal accession: CPX-1766
Also called: Type XXV collagen
Assembly: Homotrimer

Type II orientated transmembrane collagen. Inhibits fibrillization of beta amyloid peptide during the elongation phase. Has also been shown to assemble amyloid fibrils into protease-resistant aggregates. Binds heparin.

Properties: Triple-helices consisting of about 1000 amino acids per chain forming a coiled coil structure. Each polypeptide forms a left-handed helix in which every third residue, glycine, comes into the centre of the superhelix.

Gene Ontology: extracellular matrix structural constituent (GO:0005201); collagen type XXV trimer (GO:1990327); heparin binding (GO:0008201); beta-amyloid binding (GO:0001540)

Components:
COL25A1 (Collagen alpha-1(XXV) chain, UniProt Q9BXS0-1), 3 copies

Evidence: biological system reconstruction evidence based on inference from background scientific knowledge used in manual assertion (ECO:0005547)
References: PMID 1916105, PMID 17876790